Pathway figure: Thrombocytopenia-associated mutations in the ANKRD26 regulatory region induce MAPK hyperactivation
Paper: Thrombocytopenia-associated mutations in the ANKRD26 regulatory region induce MAPK hyperactivation . Dominique Bluteau, et al. J Clin Invest. 2014 Feb 3;124(2):580-591. PMC3904625, F8
Text mining of the figure suggests these Homo sapiens genes: TPO, RUNX1, FLI1, ANKRD26

Caption: (A) In healthy individual, RUNX1/FLI1 complex negatively regulates ANKRD26 gene expression in MKs. The activity of the TPO/MPL/MAPK/ERK pathway progressively decreases during MK differentiation, which is necessary for efficient PPT formation. (B) In THC2 patients, the mutations in 5′ UTR of the ANKRD26 gene prevent RUNX1/FLI1 inhibition, leading to the overexpression of ANKRD26 expression in MKs. According to published data (), ANKRD26 would accumulate at the inner part of the cell membrane and would modify TPO/MPL signaling, leading to the MAPK/ERK overactivation, followed by a profound defect in PPT formation.
